SLC26A3 (solute carrier family 26, member 3)
Signalling relations curated in SPIKE. Organism: Homo sapiens.

Upstream: ATM regulates (effect not stated) SLC26A3 by phosphorylation [Matsuoka 2007, PMID 17525332]
Interacts with: NHERF2 [PMID 12369822]